Physiological and pathophysiological functions mediated by TRPC4 in response to receptor-operated activation of Gq/11 and/or Gi/o proteins. A & B
TRPC4 as a coincident detector of Gi/o and Gq/11 signaling: mechanisms and pathophysiological implications. Jaepyo Jeon, et al. Curr Opin Physiol. ;17:34-41. PMC7444709, F3

Possible differences in the mechanisms of activation of homotetrameric TRPC4 channel (A) from TRPC1-TRPC4 heterotetrameric channels (B) in response to coincident Gq/11 and Gi/osignaling. For homomeric TRPC4, the Gq/11-PLCβ pathway mainly serves to initiate the self-propagating and H+- and Ca2+-dependent positive feedback activation of PLCδ1, and the channel opening requires coincident Gi/o input (A). For heteromeric TRPC1-C4 channels, Gαq/11-GTP might exert a direct stimulatory effect through TRPC1 , which might obliviate the requirement for PLCδ1 and/or Gi/o (B). However, these possibilities have not been directly tested. C. Physiological and pathophysiological functions demonstrated to require TRPC4 based on studies using Trpc4 knockout mice. Among them, gastrointestinal motility and bladder detrusor contraction regulations are cholinergic and require M2 (Gi/o-coupled) and M3 (Gq/11-coupled) muscarinic receptors ,,. Lung vascular permeability regulation likely requires both Gq/11 and Gi/o when it is induced via thrombin receptors. The depolarizing plateau that underlies epileptiform burst firing and neurodegeneration of lateral septal neurons, is triggered by stimulating group 1 metabotropic glutamate receptors ,, but the response is inhibited by pertussis toxin (unpublished). For fear related-behavior and serotonergic itch, only Gq/11signaling has been suggested ,; however, no report has ruled out the involvement of Gi/osignaling at this point.

Text mining of the figure suggests these Homo sapiens genes: TRPC4, OTP, NACA, ITCH, TRPC1
Text mining of the figure suggests these Mus musculus genes: Trpc4, Otp, Naca, Itch, Trpc1
